A KEGG ortholog group

Functional classification
KEGG Orthology (KO) > Not Included in Pathway or Brite > Unclassified: genetic information processing > Protein processing

Name of this ortholog: membrane-bound serine protease (ClpP class)
KEGG ortholog K07403
Symbol: nfeD

Genes in model organisms
Bacillus subtilis subsp. subtilis 168: yqeZ
Pseudomonas aeruginosa PAO1: PA0451

Cross-references
COG: COG1030

References
Kuwahara Y et al. The solution structure of the C-terminal domain of NfeD reveals a novel membrane-anchored OB-fold. Protein Sci 17:1915-24 (2008) PMID:18687870
Yokoyama H and Matsui I. A novel thermostable membrane protease forming an operon with a stomatin homolog from the hyperthermophilic archaebacterium Pyrococcus horikoshii. J Biol Chem 280:6588-94 (2005) PMID:15611110
